Qiao2007_MAPK_Signaling_Oscillatory (BioModels MODEL6185746832)

Publication: PMID 17907797


Species
- KKK: initial 0
- E1: initial 6.30957e-06
- KKKE1: initial 0
- KKKS: initial 0.00743468
- E2: initial 0.000118362
- KKKSE2: initial 0
- KK: initial 0
- KK_KKKS: initial 0
- KKP: initial 0
- KKPase: initial 0.00119814
- KKPKKPase: initial 0
- KKPKKKS: initial 0
- KKPP: initial 3.74918
- KKPPKKPase: initial 0

Reactions
1. J0: KKK + E1 => KKKE1
   rate = a1 * KKK * E1
2. J1: KKKE1 => E1 + KKK
   rate = d1 * KKKE1
3. J2: KKKE1 => KKKS + E1
   rate = k1 * KKKE1
4. J3: KKKS + E2 => KKKSE2
   rate = a2 * KKKS * E2
5. J4: KKKSE2 => E2 + KKKS
   rate = d2 * KKKSE2
6. J5: KKKSE2 => E2 + KKK
   rate = k2 * KKKSE2
7. J6: KK + KKKS => KK_KKKS
   rate = a3 * KK * KKKS
8. J7: KK_KKKS => KKKS + KK
   rate = d3 * KK_KKKS
9. J8: KK_KKKS => KKKS + KKP
   rate = k3 * KK_KKKS
10. J9: KKP + KKPase => KKPKKPase
   rate = a4 * KKP * KKPase
11. J10: KKPKKPase => KKP + KKPase
   rate = d4 * KKPKKPase
12. J11: KKPKKPase => KK + KKPase
   rate = k4 * KKPKKPase
13. J12: KKP + KKKS => KKPKKKS
   rate = a5 * KKP * KKKS
14. J13: KKPKKKS => KKP + KKKS
   rate = d5 * KKPKKKS
15. J14: KKPKKKS => KKPP + KKKS
   rate = k5 * KKPKKKS
16. J15: KKPP + KKPase => KKPPKKPase
   rate = a6 * KKPP * KKPase
17. J16: KKPPKKPase => KKPP + KKPase
   rate = d6 * KKPPKKPase
18. J17: KKPPKKPase => KKP + KKPase
   rate = k6 * KKPPKKPase

Parameters
a1 = 412.708; d1 = 37.9467; k1 = 151.965; a2 = 614.236; d2 = 30.6778; k2 = 38.3864; a3 = 2747.66; d3 = 36.7616; k3 = 31.6207; a4 = 4429.32; d4 = 80.5073; k4 = 91.9193
a5 = 2127.56; d5 = 57.7193; k5 = 231.577; a6 = 1519.12; d6 = 106.461; k6 = 191.853